Glycosyl Transferase/Transporter (GTT) Superfamily (Transporter Classification Database)
============================================================

Glycosyl transferases can be integral membrane proteins with numerous TMSs that in some cases have been shown to transport the growing polysaccharide chain as it is being elongated in a group translocation process.
4.D.1 - The Putative Vectorial Glycosyl Polymerization (VGP) Family
4.D.2 - The Glycosyl Transferase 2 (GT2) Family
4.D.3 - The Glycan Glucosyl Transferase (OpgH) Family
4.H.1 - The Lysyl Phosphatidylglycerol Synthase/Flippase (MprF) Family